L-Nδ-acetylornithine biosynthesis

Source: MetaCyc pathway diagram

Processes:
1. glu + ATP => ADP + γ-L-glutamyl 5-phosphate
   catalysed by: GK [mitochondrion]; glutamate-5-semialdehyde dehydrogenase / glutamate 5-kinase (inhibited by ADP, pro); ProB (needs or is activated by Mg2+) (inhibited by ADP, pro); δ1-pyrroline-5-carboxylate synthetase
2. γ-L-glutamyl 5-phosphate + H+ + NADPH => NADP+ + L-glutamate-5-semialdehyde + phosphate
   catalysed by: GK [mitochondrion]; δ1-pyrroline-5-carboxylate synthetase; glutamate-5-semialdehyde dehydrogenase / glutamate 5-kinase (inhibited by ADP, pro); ProA (inhibited by 3-(phosphonoacetylamido)-L-alanine, p-chloromercuribenzoate, Cu2+, Ni2+)
3. pro + an electron-transfer quinone [plasma membrane] => an electron-transfer quinol [plasma membrane] + (S)-1-pyrroline-5-carboxylate + H+
   catalysed by: At3g30775 [mitochondrion]; AT5G38710 [mitochondrion]; mitochondrial proline dehydrogenase 1 [mitochondrial inner membrane]; Put1
4. H+ + H2O + (S)-1-pyrroline-5-carboxylate => L-glutamate-5-semialdehyde
5. L-glutamate-5-semialdehyde + glu <=> 2-oxoglutarate + L-ornithine
   catalysed by: ornithine aminotransferase; ornithine-δ-aminotransferase [mitochondrion]; ornithine δ-transaminase (inhibited by val); RocD; ornithine δ-aminotransferase (needs or is activated by PLP) (inhibited by val); AruC (inhibited by L-2,4-diaminobutanoate, N2-acetyl-L-Lysine, N-acetyl-L-ornithine, putrescine, cadaverine); ornithine δ-aminotransferase
6. arg + H2O <=> L-ornithine + urea
   catalysed by: ARG1; arginase; RocF (needs or is activated by Mn2+) (inhibited by L-ornithine); ArcA (needs or is activated by arg, Mn2+) (inhibited by L-ornithine, agmatine, putrescine); arginase 2 (needs or is activated by Mn2+ [mitochondrial matrix]) (inhibited by pro [mitochondrial matrix], ile [mitochondrial matrix], L-citrulline [mitochondrial matrix], L-norvaline [mitochondrial matrix], leu [mitochondrial matrix], val [mitochondrial matrix], borate [mitochondrial matrix]); arginase 1 (needs or is activated by L-ornithine, Mn2+) (inhibited by L-canavanine, D-octopine, lys, L-arginino-succinate, L-homoarginine)
7. L-ornithine + acetyl-CoA => coenzyme A + H+ + N5-acetyl-L-ornithine
   catalysed by: diamine N-acetyltransferase

Identifier: PWY-6922
